tricin biosynthesis

Organism: Arabidopsis thaliana
Source: AraCyc PMN 17

Identifier: PWY-7995
Pathway class: Flavonol Biosynthesis
References: PMID 20730995, 25667313, 17350657, 17089164, 22705359, 20006366, 26082402, 17943312

Summary:
Tricin is a flavonoid typically distributed in sedges, palms, and grasses, including cereal crops such as rice (Oryza sativa), wheat (Triticum aestivum), barley (Hordeum vulgare), maize (Zea mays), and sorghum (Sorghum bicolor). It is found mostly as O-linked conjugates that serve as allelochemicals [PMID 20730995] and insect deterrents. Tricin is also found as a flavonoid monomer in monocot lignin, representing the first non-monolignol monomer involved in lignification [PMID 25667313]. Tricin is considered a major candidate to be developed as a nutraceutical because of its antioxidant [PMID 17350657], anticancer [PMID 17089164], anti-inflammatory [PMID 22705359], and cardiovascular-protective properties [PMID 20006366]. Tricin is produced in rice from the flavanone (2S)-naringenin, which is converted into the flavone apigenin. Two enzymatically distinct flavone synthases occur in plants - the soluble Fe2+/2-oxoglutarate-dependent dioxygenase EC 1.14.20.5, and the cytochrome P-450 EC 1.14.19.76. It has been shown that only the latter contributes to tricin formation, forming [PMID 26082402]. apigenin is hydroxylated at the C-3' position, followed by methylation of the hydroxyl group to form chrysoeriol. The main enzyme responsible for the hydroxylation is the cytochrmome P-450 G-58315, as a mutation in this gene results in complete absence of tricin derivatives [PMID 26082402]. The methylation can be catalyzed by a number of O-methyltransferases, such as G-58316 [PMID 26082402] and G-58318 [PMID 17943312]. G-58315 then catalyzes an additional hydroxylation, this time at position 5', forming selgin, which is methylated to tricin [PMID 26082402]. Note that tricin can also be formed from tricetin by the action of EC 2.1.1.175, as described in tricetin methylation.

Steps:
1. (2S)-naringenin + a reduced [NADPH-hemoprotein reductase] + dioxygen => apigenin + an oxidized [NADPH-hemoprotein reductase] + H2O + H+ (EC 1.14.19.76; RXN-7650)
   no enzyme is linked to this step in the database
2. apigenin + a reduced [NADPH-hemoprotein reductase] + dioxygen => luteolin + an oxidized [NADPH-hemoprotein reductase] + H2O (EC 1.14.14.82; RXN66-587)
   no enzyme is linked to this step in the database
3. S-adenosyl-L-methionine + luteolin => H+ + S-adenosyl-L-homocysteine + chrysoeriol (EC 2.1.1.42; RXN-12616)
   enzyme: luteolin 3'-O-methyltransferase, encoded by AT4G26220; evidence: PMID 23416302, 23644174. Note: The CCoAOMT7 (AT4G26220) gene of Arabidopsis thaliana col belongs to a group of Mg2+-dependent low molecular weight (23–27 kDa) methyltransferases with a preference for caffeoyl coenzyme A esters known as CCoAOMTs. The gene was cloned and functionally expressed in Escherichia coli, and the recombinant protein was purified to homogeneity [PMID 23416302]. The purified protein was able to methylate trans-caffeoyl-CoA as expected, but was much more active with luteolin (3-fold) and quercetin (2-fold). The enzyme was also active with the flavanone (2S)-eriodictyol (at half the activity with trans-caffeoyl-CoA). Rather unusally, the enzyme could methylate this substrate at either the 3' or 4' positions,forming homoeriodictyol and (2S)-hesperetin, respectively [PMID 23416302]. The was used as part of an engineered pathway for the production of scopoletin [PMID 23644174]. The recombinant E. coli strain was able to produce 6.6 mg/L scopoletin in 60 h when 1 mM trans-caffeate was fed, indicating that the enzyme is functional in vivo and can utilize the Escherichia coli endogenous S-adenosyl-L-methionine as the methyl donor.
   enzyme: luteolin O-methyltransferase, encoded by AT4G26220; evidence: PMID 23416302, 23644174. Note: The CCoAOMT7 (AT4G26220) gene of Arabidopsis thaliana col belongs to a group of Mg2+-dependent low molecular weight (23–27 kDa) methyltransferases with a preference for caffeoyl coenzyme A esters known as CCoAOMTs. The gene was cloned and functionally expressed in Escherichia coli, and the recombinant protein was purified to homogeneity [PMID 23416302]. The purified protein was able to methylate trans-caffeoyl-CoA as expected, but was much more active with luteolin (3-fold) and quercetin (2-fold). The enzyme was also active with the flavanone (2S)-eriodictyol (at half the activity with trans-caffeoyl-CoA). Rather unusally, the enzyme could methylate this substrate at either the 3' or 4' positions,forming homoeriodictyol and (2S)-hesperetin, respectively [PMID 23416302]. The was used as part of an engineered pathway for the production of scopoletin [PMID 23644174]. The recombinant E. coli strain was able to produce 6.6 mg/L scopoletin in 60 h when 1 mM trans-caffeate was fed, indicating that the enzyme is functional in vivo and can utilize the Escherichia coli endogenous S-adenosyl-L-methionine as the methyl donor.
4. chrysoeriol + a reduced [NADPH-hemoprotein reductase] + dioxygen => selgin + an oxidized [NADPH-hemoprotein reductase] + H2O (EC 1.14.14; RXN-19652)
   no enzyme is linked to this step in the database
5. S-adenosyl-L-methionine + selgin => H+ + S-adenosyl-L-homocysteine + tricin (EC 2.1.1.169; RXN-11583)
   no enzyme is linked to this step in the database

Genes (1): AT4G26220
